hsa-miR-539-3p
Organism: Homo sapiens
Identifier: MIMAT0022705

Regulation collected from pathway and interaction resources:
1. AR (Androgen receptor) induces transcription of hsa-miR-539-3p [TransmiR; PMID 27869170]
2. HNF4A (Hepatocyte nuclear factor 4-alpha) induces transcription of hsa-miR-539-3p [TransmiR; PMID 23775631]